TELO2: innate immunity interactions
Curated in InnateDB. Organism: Homo sapiens.

- ATM interacts with TELO2 (physical association). pull down, PMID 18160036; anti tag coimmunoprecipitation, epithelial cell, cervical cancer cell line, PMID 18160036; affinity chromatography technology, PMID 20427287; affinity chromatography technology, PMID 20801936; affinity chromatography technology, PMID 18160036
- SMG1 interacts with TELO2 (physical association). anti tag coimmunoprecipitation, epithelial cell, cervical cancer cell line, PMID 18160036; affinity chromatography technology, PMID 20427287; affinity chromatography technology, PMID 18160036
- TELO2 physically interacts with ATR (physical interaction). coimmunoprecipitation, epithelial cell, cervical cancer cell line, PMID 18160036; anti tag coimmunoprecipitation, epithelial cell, cervical cancer cell line, PMID 18160036
- TELO2 physically interacts with MTOR (physical interaction). anti tag coimmunoprecipitation, epithelial cell, cervical cancer cell line, PMID 18160036; pull down, PMID 18160036